Reaction: UDP + H(+) + Thioredoxin = dUDP + trdox + H2O
Mass and charge balanced.
Compounds:
- UDP (MNXM1102128; chebi:58223), C9H11N2O12P2, charge -3, SMILES O=C1C=CN([C@@H]2O[C@H](COP(=O)([O-])OP(=O)([O-])[O-])[C@@H](O)[C@H]2O)C(=O)N1
- H(+) (MNXM1; mnx:PROTON), H, charge 1, SMILES [H+]
- Thioredoxin (MNXM741334; keggC:C00342), C10H14N4O4S2*4, charge 0, SMILES [*]N[C@@H](CS)C(=O)N[C@@H]([*])C(=O)N[C@@H]([*])C(=O)N[C@@H](CS)C([*])=O
- dUDP (MNXM572; chebi:60471), C9H11N2O11P2, charge -3, SMILES O=C1C=CN([C@H]2C[C@H](O)[C@@H](COP(=O)([O-])OP(=O)([O-])[O-])O2)C(=O)N1
- trdox (MNXM729079; seedM:cpd11420), C10H13N4O4S2*4, charge 1, SMILES [*][NH2+][C@H]1CSSC[C@@H](C([*])=O)NC(=O)[C@H]([*])NC(=O)[C@H]([*])NC1=O
- H2O (WATER; mnx:WATER), H2O, charge 0, SMILES [H]O[H]

The same reaction in each source database:
- ModelSEED: H2O + dUDP + trdox = UDP + trdrd
- ModelSEED: UDP + trdrd = H2O + dUDP + trdox

Names: 2'-Deoxyuridine 5'-diphosphate:oxidized-thioredoxin 2'-oxidoreductase; 2'-Deoxyuridine 5'-diphosphate:oxidized-thioredoxin; 2'-oxidoreductase; R02018; ribonucleoside-diphosphate reductase (UDP); ribonucleoside-diphosphate reductase alpha chain; ribonucleoside-diphosphate reductase beta chain; ribonucleoside-diphosphatereductase-UDP; udp reductase; ribonucleoside-diphosphate reductase (UDP), nuclear; RNDR4n; ribonucleoside-diphosphate reductase
EC numbers: 1.17.4.1 (ribonucleoside-diphosphate reductase)
Source identifiers: ModelSEED rxn06075, ModelSEED rxn30431
MetaNetX MNXR146335
